Reaction: 125 Cellulose (n=4 repeating units) (MNXM147063) = Celluose (n=500 repeating units, beta-1,4 glc) (MNXM148154) + 124 H2O (WATER)
Not balanced or not checked.
Compounds:
- Cellulose (n=4 repeating units) (MNXM147063; biggM:cell4)
- Celluose (n=500 repeating units, beta-1,4 glc) (MNXM148154; biggM:cell500)
- H2O (WATER; mnx:WATER), H2O, charge 0, SMILES [H]O[H]

The same reaction in each source database:
- BiGG: 125 Cellulose (n=4 repeating units) = 124 H2O H2O + Celluose (n=500 repeating units, beta-1,4 glc)

Names: Endoglucanase (beta-1,4 glc) (extracellular)

Source identifiers: BiGG EGLUCe
MetaNetX MNXR97905
